Regulon: BioQ regulon
Species: Clavibacter michiganensis subsp. michiganensis NCPPB 382
Database: RegPrecise 3
Biological process: Biotin biosynthesis
Effector: Biotin
Regulator family: TetR
Regulator locus tag: CMM_1624
Regulog: BioQ - Actinomycetales
Regulator type: Transcription factor
Regulation mode: repressor
Size: 4 genes in 2 operons
Method: comparative genomics reconstruction; positions are relative to the first gene's start codon

Regulated operons:
- bioQ. Sites: CCTGAACGATGTTCACC at -47 (score 4.7); CCTGAACGGCGTTCACT at -32 (score 5.4). Genes: bioQ (CMM_1624): biotin repressor, TetR family.
- bioY-bioM-bioN. Sites: AGTGAACGCCGTTCAGG at -65 (score 5.4); GGTGAACATCGTTCAGG at -50 (score 4.7). Genes: bioY (CMM_1625): Substrate-specific component BioY of biotin ECF transporter; bioM (CMM_1626): ATPase component BioM of energizing module of biotin ECF transporter; bioN (CMM_1627): Transmembrane component BioN of energizing module of biotin ECF transporter.
